# Ipatasertib hydrochloride (JAN)
KEGG drug D11074

[Properties]
Formula: C24H32ClN5O2. HCl
Exact mass: 493.2011
Mol weight: 494.45

[Efficacy]
Antineoplastic, AKT serine/threonine kinase inhibitor

[Targets]
AKT (PKB)

[Pathways of the targets]
PI3K-Akt signaling pathway (hsa04151)
Pathways in cancer (hsa05200)

[Classification]
Target-based classification of drugs > Protein kinases > Serine/threonine kinases > AGC group > AKT (PKB)

[Comment]
Chemical structure group: DG02851

[Cross-references]
PubChem: 375581021
